iEcSMS35_1347: Cysteine Metabolism
Organism: Escherichia coli SMS-3-5
14 reactions and 25 genes.

1. Alanyl aminopeptidase (cys-gly), EC 3.4.11.2, 3.4.13.18, 3.4.11.23, 3.4.11.1, 3.4.13.-
   Cys Gly + H2O => L-Cysteine + Glycine  (cytosol)
   Genes: pepD [EcSMS35_0291] or pepN [EcSMS35_2187] or pepA [EcSMS35_4740] or pepB [EcSMS35_2675]
   Rhea 28786, 28785; KEGG R00899; MetaNetX MNXR95828

2. Cysteine Desulfhydrase, EC 4.4.1.28, 4.4.1.8, 4.4.1.1
   L-Cysteine + H2O => Hydrogen sulfide + Ammonium + Pyruvate  (cytosol)
   Genes: tnaA [EcSMS35_4075] or metC [EcSMS35_3292]
   Rhea 24932, 24931; KEGG R00782; MetaNetX MNXR96994

3. Cysteine synthase, EC 2.5.1.47, 2.5.1.65
   O-Acetyl-L-serine + Hydrogen sulfide => Acetate + L-Cysteine + H+  (cytosol)
   Genes: cysK [EcSMS35_2569] or cysM [EcSMS35_2576]
   Rhea 14829, 14831; KEGG R00897; MetaNetX MNXR97007

4. L-cysteine sulfinic acid desulfurase, EC 4.1.1.12, 4.4.1.1
   3-Sulfino-L-alanine + 2 H+ => L-Alanine + Sulfur dioxide  (cytosol)
   Genes: csdA [EcSMS35_2951]
   KEGG R00863; MetaNetX MNXR97008

5. D-cysteine desulfhydrase, EC 4.4.1.15
   D-Cysteine + H2O => Hydrogen sulfide + Ammonium + Pyruvate  (cytosol)
   Genes: dcyD [EcSMS35_1263]
   Rhea 11269, 11270; KEGG R01874; MetaNetX MNXR96992

6. 3-mercaptopyruvate sulfurtransferase, EC 2.8.1.2
   Hydrogen cyanide + Mercaptopyruvate => H+ + Pyruvate + Thiocyanate  (cytosol)
   Genes: sseA [EcSMS35_2673]
   Rhea 21741, 21740; KEGG R03106; MetaNetX MNXR138585

7. Sulfate adenyltransferase, EC 2.7.7.4
   ATP + GTP + H2O + Sulfate => Adenosine 5'-phosphosulfate + GDP + Phosphate + Diphosphate  (cytosol)
   Genes: cysN [EcSMS35_2877] and cysD [EcSMS35_2878]
   MetaNetX MNXR104241

8. Adenylyl-sulfate kinase, EC 2.7.1.25
   Adenosine 5'-phosphosulfate + ATP => ADP + H+ + 3'-Phosphoadenylyl sulfate  (cytosol)
   Genes: cysC [EcSMS35_2876]
   Rhea 24155, 24152; KEGG R00509; MetaNetX MNXR95159

9. Phosphoadenylyl-sulfate reductase (thioredoxin), EC 1.8.4.8
   3'-Phosphoadenylyl sulfate + Reduced thioredoxin => 2 H+ + Adenosine 3',5'-bisphosphate + Sulfite + Oxidized thioredoxin  (cytosol)
   Genes: (cysH [EcSMS35_2890] and EcSMS35_2735) or (cysH [EcSMS35_2890] and trx [EcSMS35_4145])
   KEGG R02021; MetaNetX MNXR102376

10. 3',5'-bisphosphate nucleotidase, EC 3.1.3.7, 3.1.3.97
   H2O + Adenosine 3',5'-bisphosphate => AMP + Phosphate  (cytosol)
   Genes: cysQ [EcSMS35_4694]
   Rhea 10041, 10040; KEGG R00188; MetaNetX MNXR96321

11. Sulfite reductase (NADPH2), EC 1.8.1.2
   5 H+ + 3 Nicotinamide adenine dinucleotide phosphate - reduced + Sulfite => 3 H2O + Hydrogen sulfide + 3 Nicotinamide adenine dinucleotide phosphate  (cytosol)
   Genes: cysI [EcSMS35_2891] and cysJ [EcSMS35_2892]
   Rhea 13802, 13803; KEGG R00858; MetaNetX MNXR104650

12. Phosphoadenylyl-sulfate reductase (glutaredoxin), EC 1.8.4.8
   Glutaredoxin (reduced) + 3'-Phosphoadenylyl sulfate => Glutaredoxin (oxidized) + 2 H+ + Adenosine 3',5'-bisphosphate + Sulfite  (cytosol)
   Genes: (cysH [EcSMS35_2890] and grxA [EcSMS35_0876]) or (cysH [EcSMS35_2890] and grxB [EcSMS35_2065]) or (cysH [EcSMS35_2890] and EcSMS35_1544) or (cysH [EcSMS35_2890] and grxC [EcSMS35_3947])
   MetaNetX MNXR102377

13. Serine O-acetyltransferase, EC 2.3.1.30
   Acetyl-CoA + L-Serine <=> O-Acetyl-L-serine + Coenzyme A  (cytosol)
   Genes: cysE [EcSMS35_3944]
   Rhea 24560, 24563; KEGG R00586; MetaNetX MNXR104275

14. S-sulfo-L-cysteine sulfite lyase
   2 Reduced glutathione + S-Sulfo-L-cysteine => L-Cysteine + Oxidized glutathione + H+ + Sulfite  (cytosol)
   MetaNetX MNXR104299

Genes: cysC, pepD, pepN, pepA, pepB, cysQ, cysK, cysM, csdA, dcyD, tnaA, metC, sseA, cysH, EcSMS35_2735, trx, grxA, grxB, EcSMS35_1544, grxC, cysN, cysD, cysE, cysI, cysJ